# 5-aminopentanal:NAD+ 1-oxidoreductase
KEGG reaction R12215

[Equation]
5-Aminopentanal + NAD+ + H2O <=> 5-Aminopentanoate + NADH + H+

[Compounds]
H2O (C00001, H2O)
NAD+ (C00003, C21H28N7O14P2)
NADH (C00004, C21H29N7O14P2)
H+ (C00080, H)
5-Aminopentanoate (C00431, C5H11NO2)
5-Aminopentanal (C12455, C5H11NO)

[Substrate-product pairs]
5-Aminopentanoate / 5-Aminopentanal (RC00080)

[Pathways]
Lysine degradation (map00310)
Metabolic pathways (map01100)
Microbial metabolism in diverse environments (map01120)

[Modules]
Lysine degradation, bacteria, L-lysine => succinate (M00956)

[Enzymes]
aminobutyraldehyde dehydrogenase (EC 1.2.1.19)

[Orthologs]
aminobutyraldehyde dehydrogenase (prr, K00137): E. coli patD

[Cross-references]
RHEA: 61635
